Organism: Homo sapiens
Source: miRTarBase
Content: experimentally tested microRNA to target interactions; genes are those of the organism named

Repressed targets with strong evidence (1):
- ING1 (inhibitor of growth family member 1): Luciferase reporter assay (site 芒鈧娄UCAACACUUAAGUCU芒鈧娄   CAGACUGA芒鈧娄); PMID 21528065

Weak evidence from HITS-CLIP, PMID 23824327 (8):
- AGTRAP (angiotensin II receptor associated protein)
- SPTLC3 (serine palmitoyltransferase long chain base subunit 3)
- ORC6 (origin recognition complex subunit 6)
- F2 (coagulation factor II, thrombin)
- KPNA6 (karyopherin subunit alpha 6)
- CBY3 (chibby family member 3)
- MLXIP (MLX interacting protein)
- CISD1 (CDGSH iron sulfur domain 1)

Weak evidence from PAR-CLIP, PMID 20371350 (2):
- SCP2 (sterol carrier protein 2)
- TRAF3 (TNF receptor associated factor 3)

Weak evidence from PAR-CLIP, PMID 21572407 (1):
TENT5A

Weak evidence from PAR-CLIP, PMID 22012620 (2):
- MCFD2 (multiple coagulation factor deficiency 2, ER cargo receptor complex subunit)
- THBS2 (thrombospondin 2)

Weak evidence from PAR-CLIP, PMID 23592263 (1):
- YPEL2 (yippee like 2)

Weak evidence from PAR-CLIP, PMID 24398324 (1):
REXO1

Weak evidence from PAR-CLIP, PMID 26701625 (1):
- HSD3B7 (hydroxy-delta-5-steroid dehydrogenase, 3 beta- and steroid delta-isomerase 7)

Weak evidence from PAR-CLIP, PMID 27292025 (4):
ZMIZ1, NDUFS7, PNPLA7, ADGRG3

microRNA: hsa-miR-662
